Type: protein
Organism: Homo sapiens

Targets:
1. [this protein] up-regulates the activity of GNAI1 by binding. PMID 35302493
2. [this protein] up-regulates the activity of GNAI2 by binding. PMID 35302493
3. [this protein] up-regulates the activity of GNAO1 by binding. PMID 35302493
4. [this protein] up-regulates the activity of GNAZ by binding. PMID 35302493

Regulator: CXCR5
Identifier: P32302
Protein name: C-X-C chemokine receptor type 5